PRDX6 (Peroxiredoxin-6, P30041), Homo sapiens
=============================================

Lipid metabolism enzyme curated in SwissLipids (SLP:000001691). Curated reactions: 2.

- 1-hexadecanoyl-sn-glycero-3-phosphocholine + hexadecanoyl-CoA => 1,2-dihexadecanoyl-sn-glycero-3-phosphocholine + CoA [RHEA:35984]
- 1,2-dihexadecanoyl-sn-glycero-3-phosphocholine + H2O => 1-hexadecanoyl-sn-glycero-3-phosphocholine + hexadecanoate + H+ [RHEA:41224]